ethanol degradation II

Organisms with evidence: Homo sapiens
Source: MetaCyc

Reactions in order:
1. ethanol + NAD+ <=> acetaldehyde + NADH + H+ (EC 1.1.1.1; ALCOHOL-DEHYDROG-RXN)
   enzyme: alcohol dehydrogenase, gene not recorded
   enzyme: alcohol dehydrogenase [Clostridium acetobutylicum], encoded by adhE (CA_P0162)
   enzyme: ethanol dehydrogenase [Corynebacterium glutamicum], encoded by fadH (Q8NTI8); activated by Zn2+; inhibited by EDTA
   enzyme: alcohol dehydrogenase [Saccharomyces cerevisiae], encoded by ADH5 (YBR145W)
   enzyme: alcohol dehydrogenase [Zea mays], encoded by ADH1 (P00333)
   enzyme: alcohol dehydrogenase [Chlamydomonas reinhardtii], encoded by ADH1 (A8JI07); located in chloroplast
   enzyme: ethanol dehydrogenase [Saccharomyces cerevisiae], encoded by ADH1 (YOL086C), ADH3 (YMR083W), ADH2 (YMR303C)
   enzyme: ethanol:NAD+ oxidoreductase [Homo sapiens], encoded by ADH1B (P00325); inhibited by N-isopropylformamide, a sulfoxide, 4-methylpyrazole
   enzyme: ethanol dehydrogenase, gene not recorded
   enzyme: ethanol dehydrogenase [Ralstonia eutropha], encoded by furX (Q46UZ9)
   enzyme: NAD-dependent alcohol dehydrogenase [Streptococcus mutans], encoded by adhE (P72480)
   enzyme: ethanol dehydrogenase [Escherichia coli], encoded by adhE (b1241); cofactors: Fe2+; activated by 3-pyridinecarboxaldehyde adenine dinucleotide, NAD+, a thiol; inhibited by AMP, ADP-D-ribose, AMP (competitive), guaiacol, benzaldehyde (competitive); located in cytosol
   enzyme: alcohol dehydrogenase [Solanum tuberosum], encoded by ADH1 (P14673)
   enzyme: ethanol dehydrogenase [Escherichia coli], encoded by adhP (b1478); inhibited by 4-methylpyrazole (noncompetitive), pyrazole (noncompetitive); located in cytosol
   enzyme: alcohol dehydrogenase, gene not recorded; inhibited by pyrazole
   enzyme: alcohol dehydrogenase [Pisum sativum], encoded by adh (P12886)
   enzyme: alcohol dehydrogenase [Nicotiana tabacum], encoded by ADH2 (Q6IVK8)
   enzyme: alcohol dehydrogenase [Salmonella enterica], encoded by eutG
2. acetaldehyde + H2O + NAD+ => acetate + NADH + 2 H+ (EC 1.2.1.3; RXN66-3)
   enzyme: acetaldehyde dehydrogenase (NAD+) [Paracoccus denitrificans], encoded by adh (Pden_2366)
   enzyme: acetaldehyde dehydrogenase, gene not recorded (protein benzaldehyde dehydrogenase)
   enzyme: acetaldehyde dehydrogenase [Corynebacterium glutamicum], encoded by ald (Q8NLZ0)
   enzyme: acetaldehyde dehydrogenase [Homo sapiens], encoded by ALDH2 (P05091)
   enzyme: acetaldehyde dehydrogenase [Homo sapiens], encoded by ALDH3A2 (P51648); located in peroxisomal membrane, endoplasmic reticulum
   enzyme: acetaldehyde dehydrogenase [Antirrhinum majus], encoded by BALDH
3. coenzyme A + acetate + ATP <=> acetyl-CoA + diphosphate + AMP (EC 6.2.1.1; ACETATE--COA-LIGASE-RXN)
   enzyme: acetyl-coA synthetase [Homo sapiens], encoded by ACAS2 (Q9NR19); inhibited by propanoate (competitive), acetoacetate (competitive); located in cytosol
   enzyme: acetyl CoA synthetase [Saccharomyces cerevisiae], encoded by ACS1 (YAL054C), ACS2 (YLR153C)
   enzyme: acetate:CoA ligase (AMP-forming) [Cupriavidus necator], encoded by acsA (H16_A2525); activated by 3-hydroxypropanoate (allosteric)
   enzyme: acetyl-CoA synthetase (AMP-forming) [Escherichia coli], encoded by acs (b4069); cofactors: Mg2+; located in cytosol

Genes (20): adhE, fadH, ADH5, ADH1, ADH1B, ADH3, furX, adhP, adh, ADH2, eutG, ald, ALDH2, ALDH3A2, BALDH, ACAS2, ACS1, ACS2, acsA, acs

Identifier: PWY66-21
Pathway class: Ethanol Degradation
Expected taxonomic range: Eukaryota; Bacteria; Archaea
Key reactions: alcohol dehydrogenase
References: PMID 12456329, 3519419, 12870777, 12901271, 12065293, 11420176

Summary:
This ethanol degradation pathway begins with conversion of ethanol to acetaldehyde by cytosolic alcohol dehydrogenase. The resulting acetaldehyde passes into the mitochondrial compartment where it is converted to acetate (by mitochondrial aldehyde dehydrogenase). Should acetate be activated to acetyl-CoA within the liver, it would not be oxidized by the Krebs cycle because of the prevailing high ratio of NADH + H / NAD+ within the liver mitochondrial matrix. Consequently, acetate leaves the mitochondrial compartment and the hepatocyte to be metabolised by extra-hepatic tissues [Salway04]. Extrahepatic tissues take up acetate where it is converted to acetyl-CoA [PMID 11420176].

Four distinct human ethanol degradation pathways have been described - three oxidative pathways and one nonoxidative pathway. All oxidative pathways mediate the oxidation of ethanol to acetaldehye which is then oxidized to acetate for subsequent extra-hepatic activation to acetyl-CoA [PMID 11420176]. Oxidative pathways are differentiated based on the enzyme/mechanism by which ethanol is oxidized to acetaldehyde. The present pathway utilizes cytoplasmic alcohol dehydrogenase with the other two oxidative pathways utilizing endoplasmic reticulum Microsomal Ethanol Oxidizing System (MEOS) (oxidative ethanol degradation III) and peroxisomal catalase (ethanol degradation IV), respectively. MEOS is also known as Cytochrome P450 2E1. The nonoxidative pathway is less well characterized but produces fatty acid ethyl esters (FAEEs) as primary end products [PMID 12456329].

Oxidative and nonoxidative pathways have been demonstrated in a range of tissues including gastric, pancreatic, hepatic and lung. Inhibition of oxidative ethanol degradation pathways raises both hepatic and pancreatic FAEE levels demonstrating that oxidative and nonoxidative pathways are alternative metabolically linked pathways. Pancreatic ethanol metabolism occurs predominantly by the nonoxidative pathway but oxidative routes to acetaldehyde have also been demonstrated in the pancreas - the cytochrome P450 2E1 and alcohol dehydrogenase pathways [PMID 12870777].

Ethanol metabolism occurs predominantly in the liver and the resulting oxidative metabolite acetaldehyde is thought to play a role in alcohol induced liver injury. Additionally, there is now solid evidence that FAEEs also play a role in alcoholic pancreatitis [PMID 12065293]. Blood and organ levels of FAEEs are raised by ethanol consumption with the highest concentration observed in the pancreas. FAEE generation from ethanol is greater in the pancreas than in any other organ suggesting that the pancreatic pathway contributes to raised blood and organ FAEE levels [PMID 12065293].

Under conditions of acute ethanol consumption, the majority of ethanol is degraded by the hepatic oxidative pathways predominantly the alcohol dehydrogenase mediated pathway. However, under conditions of chronic ethanol consumption, hepatic MEOS activity and nonoxidative pathways are induced and quantitatively make a greater contribution to ethanol catabolism. The stimulatory effect of ethanol on Cytochrome P450 2E1 levels results in increased oxygen consumption, production of excess free radicals and increased metabolism of ethanol, vitamin A and testosterone - the chronic effects of which contribute to depletion of antioxidative activity. Antioxidative deficiency (glutathione, vitamin E, phosphatidylcholine) and excess free radicals are believed to subsequently contribute to the progression of alcoholic liver disease [PMID 12901271].

Polymorphic loci for genes encoding enzymes of ethanol degradation pathways have been identified and resulting variant isoenzymes characterized and found to exhibit distinct kinetic properties. Indeed, genetically determined differences in ethanol metabolism may, in part, account for the variability of individual susceptibility to the physical complications of alcohol abuse [PMID 3519419].
